OptFlux repository model iAbaylyiV4: superpathway of methylglyoxal degradation
Organism: Acinetobacter baylyi ADP1
3 reactions and 3 genes.
The model file names no subsystems; reactions are grouped by the subsystem or pathway that their identifiers have in BiGG, VMH, KEGG or MetaCyc, so a group may be only a fragment of its pathway.

1. d-lactate dehydrogenase, fad
   d-lactate + fad -> pyruvate + fadh2  (cytosol)
   Genes: dld [ACIAD0109]

2. lactoylglutathione lyase
   methylglyoxal + reduced glutathione <-> s-lactoyl-glutathione  (cytosol)
   Genes: gloA [ACIAD2213]

3. hydroxyacylglutathione hydrolase
   s-lactoyl-glutathione + h2o <-> d-lactate + reduced glutathione  (cytosol)
   Genes: gloB [ACIAD2452]